Caption: Three basidiomycetes are pictured where sexual reproduction and a dimorphic switch between a yeast cell and a hyphal form are crucial to infection of plant (A, B) or animal (C) hosts. The haploid yeast form of the maize smut Ustilago maydis (A) and the anther smut Microbotryum spp. (B) are nonpathogenic and can undergo asexual mitotic vegetative growth. In Microbotryum, the yeast stage is, however, short-lived as mating occurs mostly between cells within the same tetrad. Upon mating with a compatible partner, both fungi switch to an enduring infection hyphal form (dikaryon; n + n) that can invade the host plant. Proliferation and differentiation of U. maydis (A) in the plant culminates with the production of masses of wind-dispersing diploid spores (teliospores; 2n) in large tumor-like tissues, whereas in in Microbotryum (B), teliospores are formed in the anthers of infected flowers and transmitted by pollinators onto healthy plants. In the case of Cryptococcus neoformans (C), the single-celled yeast form may be free-living or mycoparasitic. A similar dimorphic switch occurs upon mating of yeast cells of opposite mating type (a or α), ultimately resulting in the infectious propagules (basidiospores) that potentially infect an animal host after dispersal. These infectious structures may also be generated by an alternative homothallic mating pathway (depicted in a grey background), where fusion occurs between cells carrying identical MAT alleles (α/α diploid is depicted) and form monokaryotic hyphae with unfused clamp connections (see text for details). (D) In mushroom-forming fungi such as Schizophyllum commune, germination of haploid spores yields haploid monokaryons capable of independent growth. When two compatible monokaryons meet, a fertile clamped dikaryon is formed which develops into fruiting bodies (mushrooms) triggered upon suitable environmental cues, where basidia arise. In all these and other basidiomycetes, nuclear fusion (karyogamy) is usually delayed until the formation of basidia (or teliospores). Meiosis ensues, generating four haploid nuclei, which will give rise to basidiospores to complete the cycle. Adapted from Morrow & Fraser () and Nieuwenhuis et al () with permission of the publishers.
Paper: FUNGAL SEX: THE BASIDIOMYCOTA. Marco A. Coelho, et al. Microbiol Spectr. ;5(3):10.1128/microbiolspec.FUNK-0046-2016. PMC5467461, F1
Pathway figure: FUNGAL SEX: THE BASIDIOMYCOTA
